Type: synthetic organic

Targets:
- MAPK interacting serine/threonine kinase 1 [MKNK1] (inhibitor, inhibition; pIC50 6.1; human; PMID 20722422)
- MAPK interacting serine/threonine kinase 2 [MKNK2] (inhibitor, inhibition; pIC50 5.8; human; PMID 20722422)

Ligand: MNK1 inhibitor